# AGO2 (argonaute RISC catalytic component 2)

Organism: Homo sapiens
Source: PhosphoSitePlus regulatory sites

Modified sites with a known effect (12):
- S387 phosphorylation: SKLMRSAsFNTDPYV | domain ArgoL2 | function: molecular association, regulation; enzymatic activity, inhibited; intracellular localization | process: exocytosis, inhibited; RNA stability, inhibited; translation, inhibited | protein binding: TNRC6A (induced); DDX6 (induced); LIMD1 (induced); NOT1 (induced) | other binding: RNA (induced) | note: miRNA-mediated repression, downregulating cleavage of endogenous miRNA-targeted mRNAs, P body localization of Ago2; recruitmentof miR-4312 and competes HuR to bind to IL-8 transcrip; inhibits Ago2 association with multivesicular endosomes (MVEs), and diminishes secretion into exosomes; induces Limk1 mRNA binding but not Apt1 mRNA | PMID 18476811; 23603119; 27117408; 28683311; 30154469; 34117353; 38321143
- Y393 phosphorylation: ASFNTDPyVREFGIM | domain ArgoL2 | function: sumoylation; molecular association, regulation; protein conformation | process: cell cycle regulation; carcinogenesis, induced; cell growth, inhibited; apoptosis, inhibited; RNA stability, altered | protein binding: KRas (disrupted); NRas (disrupted); DICER1 (disrupted); HRas (disrupted); TRBP (disrupted) | PMID 23636329; 25036361; 25175024; 31981897; 35923912
- K402 sumoylation: REFGIMVkDEMTDVT | domain ArgoL2 | function: protein degradation | PMID 25036361
- Y529 phosphorylation: LPGKTPVyAEVKRVG | domain Piwi | function: molecular association, regulation; intracellular localization; activity, inhibited | process: carcinogenesis, induced; cell differentiation, induced | protein binding: DICER1 (disrupted) | other binding: RNA (disrupted) | PMID 21071408; 26443379; 26858302; 31981897; 35259248
- S672 phosphorylation: IFYRDGVsEGQFQQV | domain Piwi | function: molecular association, regulation | process: DNA repair, induced | other binding: DNA (induced) | PMID 34039517
- Y749 phosphorylation: HPTEFDFyLCSHAGI | domain Piwi | process: carcinogenesis, induced | PMID 31981897
- S798 phosphorylation: VRCTRSVsIPAPAYY | domain Piwi | function: molecular association, regulation; activity, inhibited | note: abrogates association with RNA granules- P-bodies and stress granules, silencing activity is mildly affected | PMID 26443379
- S824 phosphorylation: LVDKEHDsAEGSHTS | function: molecular association, regulation; activity, inhibited | process: transcription, inhibited | other binding: RNA (disrupted) | note: regulates miRNA silencing | PMID 28114302
- S828 phosphorylation: EHDSAEGsHTSGQSN | function: molecular association, regulation; activity, inhibited; phosphorylation | process: transcription, inhibited | other binding: RNA (disrupted) | note: primes phosphorylation of itself at other sites; regulates miRNA silencing; induces phosphorylation at S831 | PMID 28114302; 37712432
- T830 phosphorylation: DSAEGSHtSGQSNGR | function: molecular association, regulation; activity, inhibited | process: transcription, inhibited | other binding: RNA (disrupted) | note: regulates miRNA silencing | PMID 28114302
- S831 phosphorylation: SAEGSHTsGQSNGRD | function: molecular association, regulation; activity, inhibited; phosphorylation | process: transcription, inhibited | other binding: RNA (disrupted) | note: primes phosphorylation of itself at other sites; induces phosphorylation at S834; regulates miRNA silencing | PMID 28114302; 37712432
- S834 phosphorylation: GSHTSGQsNGRDHQA | function: molecular association, regulation; activity, inhibited | process: transcription, inhibited | other binding: RNA (disrupted) | note: regulates miRNA silencing | PMID 28114302

Protein type: EC 3.1.26.n2; RNA processing; RNA-binding
UniProt: Q9UKV8
